Organism: Mus musculus

Receptors in cell-cell communication lists:
- Agr2 (Anterior gradient protein 2 homolog): listed by Baccin 2020, Cain 2020, LIANA mouse consensus; other ligand; curators' verdict: not expressed

Ligand: Muc2
Protein name: Mucin-2